MNXR117591: lycopene epsilon-cyclase

Reaction: a carotenoid epsilon-end group = a carotenoid psi-end group
Mass and charge balanced.
Compounds:
- a carotenoid epsilon-end group (MNXM10892; metacycM:Carotenoid-epsilon-end-group), C19H28, charge 0, SMILES C=C(C)/C=C/C=C(C)/C=C/[C@H]1C(C)=CCCC1(C)C
- a carotenoid psi-end group (MNXM7152; metacycM:Carotenoid-psi-end-group), C19H28, charge 0, SMILES C=C(C)/C=C/C=C(C)/C=C/C=C(\C)CCC=C(C)C
EC numbers: 5.5.1.18 (lycopene epsilon-cyclase)

The same reaction in each source database:
- MetaCyc RXN-12495: a carotenoid psi-end group => a carotenoid epsilon-end group
- ModelSEED rxn22948 (lycopene epsilon-cyclase; CrtL-e; LCYe; RXN-12495.c; carotenoid psi-end group lyase (decyclizing)): Carotenoid-psi-end-group = Carotenoid-epsilon-end-group
